Organism: Saccharomyces cerevisiae S288C
EC: 2.3.1.158

Function
Triacylglycerol formation by an acyl-CoA independent pathway. The enzyme specifically transfers acyl groups from the sn-2 position of a phospholipid to diacylglycerol, thus forming an sn-1-lysophospholipid.

Enzyme or complex: Phospholipid:diacylglycerol acyltransferase (LRO1, UniProt P40345)